Reaction: methylmalonate (MNXM1572) [side 1] + phosphate (MNXM9) [side 2] = methylmalonate (MNXM1572) [side 2] + phosphate (MNXM9) [side 1]
Mass and charge balanced. Transport between compartments.
Compounds:
- methylmalonate (MNXM1572; chebi:17453), C4H4O4, charge -2, SMILES CC(C(=O)[O-])C(=O)[O-]
- phosphate (MNXM9; chebi:43474), HO4P, charge -2, SMILES [H]OP(=O)([O-])[O-]

The same reaction in each source database:
- BiGG: Phosphate [cytosol] + Methylmalonate [extracellular] = Phosphate [extracellular] + Methylmalonate [cytosol]
- VMH: hydrogenphosphate [extracellular] + Methylmalonate [cytosol] => hydrogenphosphate [cytosol] + Methylmalonate [extracellular]

Names: Transport of Methylmalonate, Antiport with Phsophate

Source identifiers: BiGG HC00900t4, VMH HC00900t4
MetaNetX MNXR158086
